Possible Homo sapiens genes, matched automatically to the figure's text: UNC93B1, TLR3, TRAF3, TBK1, TLR8, TRAF6, IRF3, IRF7, TLR7, MYD88, TLR9
Possible Mus musculus genes, matched automatically to the figure's text: Unc93b1, Tlr3, lt, 1T, Traf3, Tbk1, Tlr8, Traf6, Irf3, Irf7, Tlr7, Myd88, Tlr9

Caption: Signaling pathways of nucleic acid-sensing TLR3, TLR7, TLR8 and TLR9. Nucleic acid-sensing TLRs are translated in the endoplasmic reticulum and subsequently require the transmembrane protein UNC93B1 for exit and trafficking via the classical secretory pathways to endosomes. On top of UNC93B1, each TLR is associated with additional molecules and is transported to designated compartments by individual mechanisms, which can vary depending on the cell type (not illustrated). Once in endosomes and upon ligand processing and binding to the appropriate TLR, signaling pathways are activated: TLR7, TLR8 and TLR9 use the MyD88 pathway, whereas TRIF is used in the TLR3 signaling. Both MyD88 and TRIF mediate activation of NF-kB and subsequend induction of inflammatory cytokine genes. Moreover, MyD88 is responsible for TLR7-, TLR8- and TLR9-dependent activation of IRF7, and TRIF for TLR3-dependent activation of IRF3, which lead to the induction of type I IFNs.
Paper: Nucleic acid-sensing toll-like receptors: Important players in Sjögren’s syndrome. Lena Alexopoulou. Front Immunol. 2022;13:980400. PMC9659959, F1
Pathway figure: Nucleic acid-sensing toll-like receptors: Important players in Sjögren’s syndrome
